trans-aconitate 2-methyltransferase
EC 2.1.1.144
Class: Transferases > Transferring one-carbon groups > Methyltransferases
Systematic name: S-adenosyl-L-methionine:(E)-prop-1-ene-1,2,3-tricarboxylate 2'-O-methyltransferase

Reaction
S-adenosyl-L-methionine + trans-aconitate = S-adenosyl-L-homocysteine + (E)-3-(methoxycarbonyl)pent-2-enedioate

Reactions in KEGG
S-Adenosyl-L-methionine + trans-Aconitate <=> S-Adenosyl-L-homocysteine + (E)-3-(Methoxycarbonyl)pent-2-enedioate (R05763)

Substrates
S-adenosyl-L-methionine; trans-aconitate

Products
S-adenosyl-L-homocysteine; (E)-3-(methoxycarbonyl)pent-2-enedioate

Comment
Also catalyses the formation of the methyl monoester of cis-aconitate, isocitrate and citrate, but more slowly. While the enzyme from Escherichia coli forms (E)-3-(methoxycarbonyl)-pent-2-enedioate as the product, that from Saccharomyces cerevisiae forms (E)-2-(methoxycarbonylmethyl)butenedioate and is therefore classified as a separate enzyme (cf. EC 2.1.1.145, trans-aconitate 3-methyltransferase).

Orthologs
trans-aconitate 2-methyltransferase (tam, K00598): E. coli tam

History
EC 2.1.1.144 created 2002

References
Cai H and Clarke S. A novel methyltransferase catalyzes the methyl esterification of trans-aconitate in Escherichia coli. J Biol Chem 274:13470-9 (1999) PMID:10224113
Cai H et al. Distinct reactions catalyzed by bacterial and yeast trans-aconitate methyltransferases. Biochemistry 40:2210-9 (2001) PMID:11329290
Cai H et al. Identification of the gene and characterization of the activity of the trans-aconitate methyltransferase from Saccharomyces cerevisiae. Biochemistry 40:13699-709 (2001) PMID:11695919
